# hsa-miR-4787-3p

Organism: Homo sapiens
Source: miRTarBase
Content: experimentally tested microRNA to target interactions; genes are those of the organism named

Weak evidence from HITS-CLIP, PMID 23313552 (4):
ERVV-1, KIAA1614, REPIN1, RPL35

Weak evidence from HITS-CLIP, PMID 23824327 (3):
FRMD8, TVP23C, ULBP3

Weak evidence from HITS-CLIP, PMID 27418678 (1):
PROX1

Weak evidence from PAR-CLIP, HITS-CLIP, PMID 21572407 (1):
- FUBP1 (far upstream element binding protein 1)

Weak evidence from PAR-CLIP, PMID 22012620 (1):
- CCDC174 (coiled-coil domain containing 174)

Weak evidence from PAR-CLIP, PMID 22291592 (1):
PRLR

Weak evidence from PAR-CLIP, PMID 23446348 (3):
- CRTC1 (CREB regulated transcription coactivator 1)
- GTPBP10 (GTP binding protein 10)
- PCBP2 (poly(rC) binding protein 2)

Weak evidence from PAR-CLIP, PMID 23592263 (1):
- MIB2 (MIB E3 ubiquitin protein ligase 2)

Weak evidence from PAR-CLIP, PMID 24398324 (1):
PTCH2

Weak evidence from PAR-CLIP, PMID 27292025 (1):
TBXA2R
